Curated chemical-gene interactions, Comparative Toxicogenomics Database
Organism: Homo sapiens

The compound results in decreased expression of mRNA:
- AHNAK, ALDH2, ALOX5AP, APOL3, BORCS6, BSG, BTBD2, CAST, CCL5, CD33, CD36, CD68, CERS6, CMTM7, COMMD10, COMMD2, DDX39B, DERL1, EFHD2, ETFA, TSLIG3A, FECH, FOXN2, FTH1, GABARAP, GLIPR2, HDGF, HECTD3, HLA-DRB4, IFNGR2, INPP1, IPO9, ISYNA1, LDHA, MALAT1, MAML1, MAN2B1, MARCO, MBNL1, MSH3, MYO1F, NPC2, NSMF, PIH1D1, PPP1R16A, PRKRIP1, RAB34, SCARB1, SDCCAG8, SH2B1, SIL1, SLC20A1, SLC38A6, SMAP1, SNX29, SQOR, ST14, STK11IP, TBC1D22A, THRAP3, TMBIM4, TMSB4X, TMSB4XP8, TPCN1, TPST1, TRAPPC5, TRIM7, TSC1, UBE2L3, VPS13B, XPC (PMID 22269147)

The compound results in increased expression of mRNA:
- ARHGEF15, BICRA, C11orf96, CAND1, EEF1DP4, PALM2AKAP2, PLK2, RASD1, RHO, RPL10AP3, RPL21P131, RPS17P10, SARDH, SLC16A6 (PMID 22269147)

Interactions in context:
- CYP2A6 protein affects the susceptibility to the compound (PMID 12505289)
- GSTA1 promoter polymorphism affects the susceptibility to the compound (PMID 12505289)

Compound: Carcinogens (MeSH D002273)
